MNXR120483: reaction in the MetaNetX namespace

Reaction: Tirandamycin A (MNXM165184) + H(+) (MNXM1) + O2 (MNXM735438) + NADPH (MNXM738702) = Tirandamycin B (MNXM169247) + NADP(+) (MNXM5) + H2O (WATER)
Mass and charge balanced.
Compounds:
- Tirandamycin A (MNXM165184; chebi:205849), C22H27NO7, charge 0, SMILES CC(/C=C/C(O)=C1/C(=O)CNC1=O)=C\[C@@H](C)[C@H]1O[C@@]2(C)O[C@H](C(=O)[C@@H]3O[C@@]32C)[C@@H]1C
- H(+) (MNXM1; mnx:PROTON), H, charge 1, SMILES [H+]
- O2 (MNXM735438; chebi:15379), O2, charge 0, SMILES O=O
- NADPH (MNXM738702; chebi:57783), C21H26N7O17P3, charge -4, SMILES NC(=O)C1=CN([C@@H]2O[C@H](COP(=O)([O-])OP(=O)([O-])OC[C@H]3O[C@@H](N4C=NC5=C4N=CN=C5N)[C@H](OP(=O)([O-])[O-])[C@@H]3O)[C@@H](O)[C@H]2O)C=CC1
- Tirandamycin B (MNXM169247; chebi:222043), C22H27NO8, charge 0, SMILES CC(/C=C/C(O)=C1/C(=O)CNC1=O)=C\[C@@H](C)[C@H]1O[C@@]2(C)O[C@H](C(=O)[C@@H]3O[C@@]32CO)[C@@H]1C
- NADP(+) (MNXM5; chebi:58349), C21H25N7O17P3, charge -3, SMILES NC(=O)C1=CC=C[N+]([C@@H]2O[C@H](COP(=O)([O-])OP(=O)([O-])OC[C@H]3O[C@@H](N4C=NC5=C4N=CN=C5N)[C@H](OP(=O)([O-])[O-])[C@@H]3O)[C@@H](O)[C@H]2O)=C1
- H2O (WATER; mnx:WATER), H2O, charge 0, SMILES [H]O[H]
EC numbers: 1.14.13.M9

The same reaction in each source database:
- MetaCyc RXN-16898: tirandamycin A + dioxygen + NADPH + H+ = tirandamycin B + H2O + NADP+
- ModelSEED rxn43198: NADPH + O2 + H+ + tirandamycin A = H2O + NADP + tirandamycin B
